Human-GEM: N-glycan metabolism
Organism: Homo sapiens
95 reactions and 69 genes.

1. (2E,6E)-farnesyl diphosphate synthase (dimethylallyl-PP), EC 2.5.1.10
   dimethylallyl-PP + farnesyl-PP => PPi + trans,trans,cis-geranyl-geranyl-pp  (cytosol)
   Genes: GGPS1 or FDPS
   Evidence: PMID 9741684, 9054372
   MetaNetX MNXR206687

2. dehydrodolichyl diphosphate synthase (trans,trans,cis-geranyl-geranyl-pp), EC 2.5.1.87
   16 isopentenyl-pPP + trans,trans,cis-geranyl-geranyl-pp => dehydrodolichol-diphosphate + 16 PPi  (cytosol)
   Genes: DHDDS
   KEGG R05556

3. dehydrodolichol-diphosphate hydrolysis
   dehydrodolichol-diphosphate + H2O => dehydrodolichol-phosphate + H+ + Pi  (cytosol)

4. dehydrodolichol-phosphate hydrolysis
   dehydrodolichol-phosphate + H2O => dehydrodolichol + Pi  (cytosol)

5. dehydrodolichol reduction
   dehydrodolichol + H+ + NADPH => dolichol + NADP+  (cytosol)

6. CTP:dolichol O-phosphotransferase, EC 2.7.1.108
   CTP + dolichol => CDP + dolichyl-phosphate + H+  (cytosol)
   Genes: DOLK
   KEGG R01018; MetaNetX MNXR147136

7. dolichyl-phosphate N-acetylglucosaminephosphotransferase (dolichyl-phosphate), EC 2.7.8.15
   dolichyl-phosphate + UDP-N-acetylglucosamine => N-acetyl-D-glucosaminyldiphosphodolichol + UMP  (cytosol)
   Genes: DPAGT1
   KEGG R05969; MetaNetX MNXR147127

8. N-acetylglucosaminyldiphosphodolichol N-acetylglucosaminyltransferase, EC 2.4.1.141
   N-acetyl-D-glucosaminyldiphosphodolichol + UDP-N-acetylglucosamine => H+ + N,N-chitobiosyldiphosphodolichol + UDP  (cytosol)
   Genes: ALG13 or ALG14
   KEGG R05970; MetaNetX MNXR145028

9. ALG1 chitobiosyldiphosphodolichol beta-mannosyltransferase (GDP-mannose), EC 2.4.1.142
   GDP-mannose + N,N-chitobiosyldiphosphodolichol => beta-D-mannosyldiacetylchitobiosyldiphosphodolichol + GDP + H+  (cytosol)
   Genes: ALG1
   KEGG R05972; MetaNetX MNXR148774

10. GDPmannose:glycolipid 1,3-alpha-D-mannosyltransferase, EC 2.4.1.132
   beta-D-mannosyldiacetylchitobiosyldiphosphodolichol + GDP-mannose => alpha-D-mannosyl-beta-D-mannosyl-diacetylchitobiosyldiphosphodolichol + GDP + H+  (cytosol)
   Genes: ALG2
   KEGG R05002; MetaNetX MNXR149100

11. ALG2 alpha-1,3/1,6-mannosyltransferase, EC 2.4.1.257
   alpha-D-mannosyl-beta-D-mannosyl-diacetylchitobiosyldiphosphodolichol + GDP-mannose => G00005 + GDP + H+  (cytosol)
   Genes: ALG2
   KEGG R06238; MetaNetX MNXR110084

12. GDP-mannose:glycolipid 1,2-alpha-D-mannosyltransferase, EC 2.4.1.131
   G00005 + GDP-mannose => G10526 + GDP + H+  (cytosol)
   Genes: ALG11
   KEGG R06127; MetaNetX MNXR110030

13. GDP-mannose:glycolipid 1,2-alpha-D-mannosyltransferase, EC 2.4.1.131
   G10526 + GDP-mannose => G00006 + GDP + H+  (cytosol)
   Genes: ALG11
   KEGG R06128; MetaNetX MNXR110031

14. GDPmannose:dolichyl-phosphate O-beta-D-mannosyltransferase, EC 2.4.1.83
   dolichyl-phosphate + GDP-mannose => dolichyl-phosphate-D-mannose + GDP  (cytosol)
   Genes: (DPM1 and DPM2 and DPM3) or ALG12
   KEGG R01009; MetaNetX MNXR147131

15. UDPglucose:Dolichyl-Phosphate Beta-D-Glucosyltransferase (Liver), EC 2.4.1.117
   dolichyl-phosphate + UDP-glucose => dolichyl-D-glucosyl-phosphate + UDP  (cytosol)
   Genes: ALG5
   Evidence: PMID 8280060

16. Dolichyl Beta-D-Glucosyl Phosphate Flippase (Liver)
   dolichyl-D-glucosyl-phosphate [cytosol] => dolichyl-D-glucosyl-phosphate [endoplasmic reticulum]
   Evidence: PMID 12137737
   MetaNetX MNXR142795

17. ALG6 alpha-1,3-glucosyltransferase, EC 2.4.1.267
   dolichyl-D-glucosyl-phosphate + G00007 => dolichyl-phosphate + G10598 + H+  (endoplasmic reticulum)
   Genes: ALG6
   KEGG R06262; MetaNetX MNXR110096

18. ALG10 alpha-1,2-glucosyltransferase (dolichyl-phosphate), EC 2.4.1.256
   dolichyl-phosphate + H2O => dolichol + Pi  (endoplasmic reticulum)
   Genes: ALG10
   KEGG R01003; MetaNetX MNXR147118

19. Dolichol Diffusion, Human (Uterus)
   dolichol [endoplasmic reticulum] <=> dolichol [cytosol]
   MetaNetX MNXR142800

20. UDPglucose:dolichyl-phosphate beta-D-glucosyltransferase, EC 2.4.1.117
   dolichyl-phosphate + UDP-glucose => dolichyl-D-glucosyl-phosphate + UDP  (endoplasmic reticulum)
   Genes: ALG5
   KEGG R01005

21. ALG8 alpha-1,3-glucosyltransferase, EC 2.4.1.265
   dolichyl-D-glucosyl-phosphate + G10598 => dolichyl-phosphate + G10599 + H+  (endoplasmic reticulum)
   Genes: ALG8
   KEGG R06263; MetaNetX MNXR110097

22. dolichyl-P-Glc:Glc2Man9GlcNAc2-PP-dolichol alpha-1,2-glucosyltransferase, EC 2.4.1.256
   dolichyl-D-glucosyl-phosphate + G10599 => (Glc)3 (GlcNAc)2 (Man)9 (PP-Dol)1 + dolichyl-phosphate + H+  (endoplasmic reticulum)
   Genes: ALG10 or ALG10B or ALG8
   KEGG R06264; MetaNetX MNXR110098

23. dolichyl-diphosphooligosaccharide-protein glycotransferase (G00008), EC 2.4.99.18
   (Glc)3 (GlcNAc)2 (Man)9 (PP-Dol)1 + [protein]-L-asparagine => (alpha-D-Glucosyl)3-(alpha-D-mannosyl)8-beta-D-mannosyl-diacetylchitobiosyl-L-asparagine (protein) + dolichyl-diphosphate + H+  (endoplasmic reticulum)
   Genes: (RPN2 and DAD1 and STT3A and RPN1 and DDOST) or (TUSC3 and RPN2 and DAD1 and STT3B and RPN1 and DDOST)

24. mannosyl-oligosaccharide glucosidase, EC 3.2.1.106
   (alpha-D-Glucosyl)3-(alpha-D-mannosyl)8-beta-D-mannosyl-diacetylchitobiosyl-L-asparagine (protein) + H2O => (alpha-D-Glucosyl)2-(alpha-D-mannosyl)8-beta-D-mannosyl-diacetylchitobiosyl-L-asparagine (protein) + glucose  (endoplasmic reticulum)
   Genes: MOGS
   MetaNetX MNXR101502

25. glucosidase II alpha subunit, EC 3.2.1.84
   (alpha-D-Glucosyl)2-(alpha-D-mannosyl)8-beta-D-mannosyl-diacetylchitobiosyl-L-asparagine (protein) + H2O => (alpha-D-Glucosyl)-(alpha-D-mannosyl)8-beta-D-mannosyl-diacetylchitobiosyl-L-asparagine (protein) + glucose  (endoplasmic reticulum)
   Genes: GANAB
   MetaNetX MNXR101506

26. (alpha-D-Glucosyl)-(alpha-D-mannosyl)8-beta-D-mannosyl-diacetylchitobiosyl-L-asparagine (protein) hydrolysis to glucosyl-(alpha-D-mannosyl)7-beta-D-mannosyl-diacetylchitobiosyl-L-asparagine, isoform C (protein)
   (alpha-D-Glucosyl)-(alpha-D-mannosyl)8-beta-D-mannosyl-diacetylchitobiosyl-L-asparagine (protein) + H2O => glucosyl-(alpha-D-mannosyl)7-beta-D-mannosyl-diacetylchitobiosyl-L-asparagine, isoform C (protein) + mannose  (endoplasmic reticulum)
   MetaNetX MNXR101381

27. mannosyl-oligosaccharide 1,2-alpha-mannosidase (glucosyl-(alpha-D-mannosyl)7-beta-D-mannosyl-diacetylchitobiosyl-L-asparagine, isoform C (protein)), EC 3.2.1.113
   glucosyl-(alpha-D-mannosyl)7-beta-D-mannosyl-diacetylchitobiosyl-L-asparagine, isoform C (protein) + H2O => glucosyl-(alpha-D-mannosyl)6-beta-D-mannosyl-diacetylchitobiosyl-L-asparagine (protein) + mannose  (endoplasmic reticulum)
   Genes: MAN1A1 or MAN1C1 or MAN1B1 or MAN1A2
   MetaNetX MNXR101378

28. mannosyl-oligosaccharide 1,2-alpha-mannosidase ((alpha-D-Glucosyl)-(alpha-D-mannosyl)8-beta-D-mannosyl-diacetylchitobiosyl-L-asparagine (protein)), EC 3.2.1.113
   (alpha-D-Glucosyl)-(alpha-D-mannosyl)8-beta-D-mannosyl-diacetylchitobiosyl-L-asparagine (protein) + H2O => glucosyl-(alpha-D-mannosyl)7-beta-D-mannosyl-diacetylchitobiosyl-L-asparagine, isoform B (protein) + mannose  (endoplasmic reticulum)
   Genes: MAN1A1 or MAN1C1 or MAN1B1 or MAN1A2
   MetaNetX MNXR101379

29. glucosyl-(alpha-D-mannosyl)7-beta-D-mannosyl-diacetylchitobiosyl-L-asparagine, isoform B (protein) hydrolysis to glucosyl-(alpha-D-mannosyl)6-beta-D-mannosyl-diacetylchitobiosyl-L-asparagine (protein)
   glucosyl-(alpha-D-mannosyl)7-beta-D-mannosyl-diacetylchitobiosyl-L-asparagine, isoform B (protein) + H2O => glucosyl-(alpha-D-mannosyl)6-beta-D-mannosyl-diacetylchitobiosyl-L-asparagine (protein) + mannose  (endoplasmic reticulum)
   MetaNetX MNXR101380

30. (alpha-D-Glucosyl)-(alpha-D-mannosyl)8-beta-D-mannosyl-diacetylchitobiosyl-L-asparagine (protein) hydrolysis to (alpha-D-mannosyl)8-beta-D-mannosyl-diacetylchitobiosyl-L-asparagine (protein)
   (alpha-D-Glucosyl)-(alpha-D-mannosyl)8-beta-D-mannosyl-diacetylchitobiosyl-L-asparagine (protein) + H2O => (alpha-D-mannosyl)8-beta-D-mannosyl-diacetylchitobiosyl-L-asparagine (protein) + glucose  (endoplasmic reticulum)
   MetaNetX MNXR101511

31. mannosyl-oligosaccharide 1,2-alpha-mannosidase ((alpha-D-mannosyl)8-beta-D-mannosyl-diacetylchitobiosyl-L-asparagine (protein) to (alpha-D-mannosyl)7-beta-D-mannosyl-diacetylchitobiosyl-L-asparagine, isoform B (protein)), EC 3.2.1.113
   (alpha-D-mannosyl)8-beta-D-mannosyl-diacetylchitobiosyl-L-asparagine (protein) + H2O => (alpha-D-mannosyl)7-beta-D-mannosyl-diacetylchitobiosyl-L-asparagine, isoform B (protein) + mannose  (endoplasmic reticulum)
   Genes: MAN1A1 or MAN1C1 or MAN1B1 or MAN1A2
   MetaNetX MNXR101652

32. Dolichyl-diphosphate phosphohydrolase, EC 3.6.1.43
   dolichyl-diphosphate + H2O => dolichyl-phosphate + H+ + Pi  (endoplasmic reticulum)
   Genes: DOLPP1
   KEGG R01004; MetaNetX MNXR147121

33. dolichyl-D-glucosyl-phosphate hydrolysis
   dolichyl-D-glucosyl-phosphate + H2O => dolichyl-phosphate + glucose + H+  (endoplasmic reticulum)
   KEGG R01006; MetaNetX MNXR147124

34. Dolichyl-diphosphate phosphohydrolase, EC 3.6.1.43
   dolichyl-diphosphate + H2O => dolichyl-phosphate + H+ + Pi  (cytosol)
   Genes: DOLPP1
   KEGG R01004; MetaNetX MNXR147121

35. ALG3 alpha-1,3-mannosyltransferase (dolichyl-phosphate-D-mannose), EC 2.4.1.258
   dolichyl-phosphate-D-mannose + G00006 => dolichyl-phosphate + G10595 + H+  (endoplasmic reticulum)
   Genes: ALG3
   KEGG R06258; MetaNetX MNXR110092

36. dolichyl-P-Man:Man6GlcNAc2-PP-dolichol alpha-1,2-mannosyltransferase, EC 2.4.1.259
   dolichyl-phosphate-D-mannose + G10595 => dolichyl-phosphate + G10596 + H+  (endoplasmic reticulum)
   Genes: (DPM1 and DPM2 and DPM3) or ALG9
   KEGG R06259; MetaNetX MNXR110093

37. dolichyl-P-Man:Man7GlcNAc2-PP-dolichol alpha-1,6-mannosyltransferase, EC 2.4.1.260
   dolichyl-phosphate-D-mannose + G10596 => dolichyl-phosphate + G10597 + H+  (endoplasmic reticulum)
   Genes: ALG12 or ALG3
   KEGG R06260; MetaNetX MNXR110094

38. ALG9 alpha-1,2-mannosyltransferase (dolichyl-phosphate-D-mannose), EC 2.4.1.261
   dolichyl-phosphate-D-mannose + G10597 => dolichyl-phosphate + G00007 + H+  (endoplasmic reticulum)
   Genes: ALG9
   KEGG R06261; MetaNetX MNXR110095

39. (alpha-D-Glucosyl)3-(alpha-D-mannosyl)8-beta-D-mannosyl-diacetylchitobiosyl-L-asparagine (protein) hydrolysis
   (alpha-D-Glucosyl)3-(alpha-D-mannosyl)8-beta-D-mannosyl-diacetylchitobiosyl-L-asparagine (protein) + 4 H2O => (alpha-D-mannosyl)7-beta-D-mannosyl-diacetylchitobiosyl-L-asparagine, isoform A (protein) + 3 glucose + mannose  (Golgi apparatus)
   MetaNetX MNXR97928

40. mannosyl-oligosaccharide 1,2-alpha-mannosidase ((alpha-D-mannosyl)7-beta-D-mannosyl-diacetylchitobiosyl-L-asparagine, isoform A (protein) to (alpha-D-mannosyl)6-beta-D-mannosyl-diacetylchitobiosyl-L-asparagine (protein) (A)), EC 3.2.1.113
   (alpha-D-mannosyl)7-beta-D-mannosyl-diacetylchitobiosyl-L-asparagine, isoform A (protein) + H2O => (alpha-D-mannosyl)6-beta-D-mannosyl-diacetylchitobiosyl-L-asparagine (protein) (A) + mannose  (Golgi apparatus)
   Genes: MAN1A1 or MAN1C1 or MAN1B1 or MAN1A2
   MetaNetX MNXR101646

41. mannosyl-oligosaccharide 1,2-alpha-mannosidase ((alpha-D-mannosyl)6-beta-D-mannosyl-diacetylchitobiosyl-L-asparagine (protein) (A)), EC 3.2.1.113
   (alpha-D-mannosyl)6-beta-D-mannosyl-diacetylchitobiosyl-L-asparagine (protein) (A) + H2O => (alpha-D-mannosyl)5-beta-D-mannosyl-diacetylchitobiosyl-L-asparagine (protein) (C) + mannose  (Golgi apparatus)
   Genes: MAN1A1 or MAN1C1 or MAN1B1 or MAN1A2
   MetaNetX MNXR101644

42. mannosyl-oligosaccharide 1,2-alpha-mannosidase ((alpha-D-mannosyl)5-beta-D-mannosyl-diacetylchitobiosyl-L-asparagine (protein) (C)), EC 3.2.1.113
   (alpha-D-mannosyl)5-beta-D-mannosyl-diacetylchitobiosyl-L-asparagine (protein) (C) + H2O => (alpha-D-mannosyl)4-beta-D-mannosyl-diacetylchitobiosyl-L-asparagine (protein) + mannose  (Golgi apparatus)
   Genes: MAN1A1 or MAN1C1 or MAN1B1 or MAN1A2
   MetaNetX MNXR101638

43. alpha-1,3-mannosyl-glycoprotein 2-beta-N-acetylglucosaminyltransferase, EC 2.4.1.101
   (alpha-D-mannosyl)4-beta-D-mannosyl-diacetylchitobiosyl-L-asparagine (protein) + UDP-N-acetylglucosamine => H+ + nm4masn + UDP  (Golgi apparatus)
   Genes: MGAT1
   MetaNetX MNXR101288

44. mannosyl-oligosaccharide 1,3-1,6-alpha-mannosidase (nm4masn), EC 3.2.1.114
   2 H2O + nm4masn => 2 mannose + nm2masn  (Golgi apparatus)
   Genes: MAN2A1 or MAN2A2
   MetaNetX MNXR101283

45. alpha-1,6-mannosyl-glycoprotein 2-beta-N-acetylglucosaminyltransferase (nm2masn), EC 2.4.1.143
   nm2masn + UDP-N-acetylglucosamine => H+ + n2m2masn + UDP  (Golgi apparatus)
   Genes: MGAT2
   MetaNetX MNXR101310

46. beta-1,4-mannosyl-glycoprotein 4-beta-N-acetylglucosaminyltransferase (n2m2masn), EC 2.4.1.144
   n2m2masn + UDP-N-acetylglucosamine => H+ + n2m2nmasn + UDP  (Golgi apparatus)
   Genes: MGAT3
   KEGG R05986; MetaNetX MNXR101293, MNXR109977

47. n2m2masn to G00020 conversion, EC 2.4.1.145
   n2m2masn + UDP-N-acetylglucosamine => G00020 + H+ + UDP  (Golgi apparatus)
   Genes: MGAT4A or MGAT4B or MGAT4C
   KEGG R05987; MetaNetX MNXR109978

48. alpha-1,6-mannosylglycoprotein 6-beta-N-acetylglucosaminyltransferase (G00020), EC 2.4.1.155
   G00020 + UDP-N-acetylglucosamine => G00021 + H+ + UDP  (Golgi apparatus)
   Genes: MGAT5
   KEGG R05991; MetaNetX MNXR109982

49. MGAT4 (G00021), EC 2.4.1.201
   G00021 + UDP-N-acetylglucosamine => G00022 + H+ + UDP  (Golgi apparatus)
   Genes: MGAT4C
   Evidence: PMID 10570912
   KEGG R05992; MetaNetX MNXR109983

50. fucosyltransferase (n2m2masn), EC 2.4.1.68
   GDP-L-fucose + n2m2masn => fn2m2masn + GDP + H+  (Golgi apparatus)
   Genes: FUT8
   MetaNetX MNXR99085

51. beta-N-acetylglucosaminylglycopeptide beta-1,4-galactosyltransferase (fn2m2masn), EC 2.4.1.38
   fn2m2masn + 2 UDP-galactose => 2 H+ + l2fn2m2masn + 2 UDP  (Golgi apparatus)
   Genes: B4GALT1 or B4GALT2 or B4GALT5 or B4GALT3
   MetaNetX MNXR99822

52. beta-galactoside alpha-(2,6)-sialyltransferase (CMP-N-acetylneuraminate), EC 2.4.3.1
   2 CMP-N-acetylneuraminate + l2fn2m2masn => 2 CMP + 2 H+ + PA6  (Golgi apparatus)
   Genes: ST6GAL1 or ST6GAL2
   MetaNetX MNXR104148

53. n2m2masn to n3m2masn conversion, EC 2.4.1.145
   n2m2masn + UDP-N-acetylglucosamine => H+ + n3m2masn + UDP  (Golgi apparatus)
   Genes: MGAT4A or MGAT4B or MGAT4C
   MetaNetX MNXR101292

54. alpha-1,6-mannosylglycoprotein 6-beta-N-acetylglucosaminyltransferase (n3m2masn), EC 2.4.1.155
   n3m2masn + UDP-N-acetylglucosamine => H+ + n4m2masn + UDP  (Golgi apparatus)
   Genes: MGAT5
   MetaNetX MNXR101308

55. n4m2masn to n5m2masn conversion
   n4m2masn + UDP-N-acetylglucosamine => H+ + n5m2masn + UDP  (Golgi apparatus)
   MetaNetX MNXR101304

56. mannosyl-oligosaccharide 1,2-alpha-mannosidase ((alpha-D-mannosyl)7-beta-D-mannosyl-diacetylchitobiosyl-L-asparagine, isoform A (protein) to (alpha-D-mannosyl)6-beta-D-mannosyl-diacetylchitobiosyl-L-asparagine (protein) (C)), EC 3.2.1.113
   (alpha-D-mannosyl)7-beta-D-mannosyl-diacetylchitobiosyl-L-asparagine, isoform A (protein) + H2O => (alpha-D-mannosyl)6-beta-D-mannosyl-diacetylchitobiosyl-L-asparagine (protein) (C) + mannose  (Golgi apparatus)
   Genes: MAN1A1 or MAN1C1 or MAN1B1 or MAN1A2
   MetaNetX MNXR101649

57. mannosyl-oligosaccharide 1,2-alpha-mannosidase ((alpha-D-mannosyl)6-beta-D-mannosyl-diacetylchitobiosyl-L-asparagine (protein) (C)), EC 3.2.1.113
   (alpha-D-mannosyl)6-beta-D-mannosyl-diacetylchitobiosyl-L-asparagine (protein) (C) + H2O => (alpha-D-mannosyl)5-beta-D-mannosyl-diacetylchitobiosyl-L-asparagine (protein) (C) + mannose  (Golgi apparatus)
   Genes: MAN1A1 or MAN1C1 or MAN1B1 or MAN1A2
   MetaNetX MNXR101645

58. (alpha-D-Glucosyl)2-(alpha-D-mannosyl)8-beta-D-mannosyl-diacetylchitobiosyl-L-asparagine (protein) hydrolysis
   (alpha-D-Glucosyl)2-(alpha-D-mannosyl)8-beta-D-mannosyl-diacetylchitobiosyl-L-asparagine (protein) + 3 H2O => (alpha-D-mannosyl)7-beta-D-mannosyl-diacetylchitobiosyl-L-asparagine, isoform A (protein) + 2 glucose + mannose  (Golgi apparatus)
   MetaNetX MNXR97927

59. (alpha-D-Glucosyl)-(alpha-D-mannosyl)8-beta-D-mannosyl-diacetylchitobiosyl-L-asparagine (protein) hydrolysis to (alpha-D-mannosyl)7-beta-D-mannosyl-diacetylchitobiosyl-L-asparagine, isoform A (protein)
   (alpha-D-Glucosyl)-(alpha-D-mannosyl)8-beta-D-mannosyl-diacetylchitobiosyl-L-asparagine (protein) + 2 H2O => (alpha-D-mannosyl)7-beta-D-mannosyl-diacetylchitobiosyl-L-asparagine, isoform A (protein) + glucose + mannose  (Golgi apparatus)
   MetaNetX MNXR97926

60. glucosyl-(alpha-D-mannosyl)7-beta-D-mannosyl-diacetylchitobiosyl-L-asparagine, isoform C (protein) hydrolysis
   glucosyl-(alpha-D-mannosyl)7-beta-D-mannosyl-diacetylchitobiosyl-L-asparagine, isoform C (protein) + 2 H2O => (alpha-D-mannosyl)6-beta-D-mannosyl-diacetylchitobiosyl-L-asparagine (protein) (C) + glucose + mannose  (Golgi apparatus)
   MetaNetX MNXR97929

61. glucosyl-(alpha-D-mannosyl)7-beta-D-mannosyl-diacetylchitobiosyl-L-asparagine, isoform B (protein) hydrolysis to (alpha-D-mannosyl)6-beta-D-mannosyl-diacetylchitobiosyl-L-asparagine (protein) (B2)
   glucosyl-(alpha-D-mannosyl)7-beta-D-mannosyl-diacetylchitobiosyl-L-asparagine, isoform B (protein) + 2 H2O => (alpha-D-mannosyl)6-beta-D-mannosyl-diacetylchitobiosyl-L-asparagine (protein) (B2) + glucose + mannose  (Golgi apparatus)
   MetaNetX MNXR97930

62. mannosyl-oligosaccharide 1,2-alpha-mannosidase ((alpha-D-mannosyl)6-beta-D-mannosyl-diacetylchitobiosyl-L-asparagine (protein) (B2) to (alpha-D-mannosyl)5-beta-D-mannosyl-diacetylchitobiosyl-L-asparagine (protein) (B1)), EC 3.2.1.113
   (alpha-D-mannosyl)6-beta-D-mannosyl-diacetylchitobiosyl-L-asparagine (protein) (B2) + H2O => (alpha-D-mannosyl)5-beta-D-mannosyl-diacetylchitobiosyl-L-asparagine (protein) (B1) + mannose  (Golgi apparatus)
   Genes: MAN1A1 or MAN1C1 or MAN1B1 or MAN1A2
   MetaNetX MNXR101642

63. mannosyl-oligosaccharide 1,2-alpha-mannosidase ((alpha-D-mannosyl)5-beta-D-mannosyl-diacetylchitobiosyl-L-asparagine (protein) (B1)), EC 3.2.1.113
   (alpha-D-mannosyl)5-beta-D-mannosyl-diacetylchitobiosyl-L-asparagine (protein) (B1) + H2O => (alpha-D-mannosyl)4-beta-D-mannosyl-diacetylchitobiosyl-L-asparagine (protein) + mannose  (Golgi apparatus)
   Genes: MAN1A1 or MAN1C1 or MAN1B1 or MAN1A2
   MetaNetX MNXR101639

64. mannosyl-oligosaccharide 1,2-alpha-mannosidase ((alpha-D-mannosyl)6-beta-D-mannosyl-diacetylchitobiosyl-L-asparagine (protein) (B2) to (alpha-D-mannosyl)5-beta-D-mannosyl-diacetylchitobiosyl-L-asparagine (protein) (B2)), EC 3.2.1.113
   (alpha-D-mannosyl)6-beta-D-mannosyl-diacetylchitobiosyl-L-asparagine (protein) (B2) + H2O => (alpha-D-mannosyl)5-beta-D-mannosyl-diacetylchitobiosyl-L-asparagine (protein) (B2) + mannose  (Golgi apparatus)
   Genes: MAN1A1 or MAN1C1 or MAN1B1 or MAN1A2
   MetaNetX MNXR101643

65. mannosyl-oligosaccharide 1,2-alpha-mannosidase ((alpha-D-mannosyl)5-beta-D-mannosyl-diacetylchitobiosyl-L-asparagine (protein) (B2)), EC 3.2.1.113
   (alpha-D-mannosyl)5-beta-D-mannosyl-diacetylchitobiosyl-L-asparagine (protein) (B2) + H2O => (alpha-D-mannosyl)4-beta-D-mannosyl-diacetylchitobiosyl-L-asparagine (protein) + mannose  (Golgi apparatus)
   Genes: MAN1A1 or MAN1C1 or MAN1B1 or MAN1A2
   MetaNetX MNXR101640

66. glucosyl-(alpha-D-mannosyl)6-beta-D-mannosyl-diacetylchitobiosyl-L-asparagine (protein) hydrolysis
   glucosyl-(alpha-D-mannosyl)6-beta-D-mannosyl-diacetylchitobiosyl-L-asparagine (protein) + 2 H2O => (alpha-D-mannosyl)5-beta-D-mannosyl-diacetylchitobiosyl-L-asparagine (protein) (B1) + glucose + mannose  (Golgi apparatus)
   MetaNetX MNXR97931

67. mannosyl-oligosaccharide 1,2-alpha-mannosidase ((alpha-D-mannosyl)8-beta-D-mannosyl-diacetylchitobiosyl-L-asparagine (protein) to (alpha-D-mannosyl)7-beta-D-mannosyl-diacetylchitobiosyl-L-asparagine, isoform A (protein)), EC 3.2.1.113
   (alpha-D-mannosyl)8-beta-D-mannosyl-diacetylchitobiosyl-L-asparagine (protein) + H2O => (alpha-D-mannosyl)7-beta-D-mannosyl-diacetylchitobiosyl-L-asparagine, isoform A (protein) + mannose  (Golgi apparatus)
   Genes: MAN1A1 or MAN1C1 or MAN1B1 or MAN1A2
   MetaNetX MNXR101651

68. mannosyl-oligosaccharide 1,2-alpha-mannosidase ((alpha-D-mannosyl)8-beta-D-mannosyl-diacetylchitobiosyl-L-asparagine (protein) to (alpha-D-mannosyl)7-beta-D-mannosyl-diacetylchitobiosyl-L-asparagine, isoform C (protein)), EC 3.2.1.113
   (alpha-D-mannosyl)8-beta-D-mannosyl-diacetylchitobiosyl-L-asparagine (protein) + H2O => (alpha-D-mannosyl)7-beta-D-mannosyl-diacetylchitobiosyl-L-asparagine, isoform C (protein) + mannose  (Golgi apparatus)
   Genes: MAN1A1 or MAN1C1 or MAN1B1 or MAN1A2
   MetaNetX MNXR101653

69. mannosyl-oligosaccharide 1,2-alpha-mannosidase ((alpha-D-mannosyl)7-beta-D-mannosyl-diacetylchitobiosyl-L-asparagine, isoform C (protein)), EC 3.2.1.113
   (alpha-D-mannosyl)7-beta-D-mannosyl-diacetylchitobiosyl-L-asparagine, isoform C (protein) + H2O => (alpha-D-mannosyl)6-beta-D-mannosyl-diacetylchitobiosyl-L-asparagine (protein) (C) + mannose  (Golgi apparatus)
   Genes: MAN1A1 or MAN1C1 or MAN1B1 or MAN1A2
   MetaNetX MNXR101650

70. mannosyl-oligosaccharide 1,2-alpha-mannosidase ((alpha-D-mannosyl)7-beta-D-mannosyl-diacetylchitobiosyl-L-asparagine, isoform B (protein) to (alpha-D-mannosyl)6-beta-D-mannosyl-diacetylchitobiosyl-L-asparagine (protein) (B1)), EC 3.2.1.113
   (alpha-D-mannosyl)7-beta-D-mannosyl-diacetylchitobiosyl-L-asparagine, isoform B (protein) + H2O => (alpha-D-mannosyl)6-beta-D-mannosyl-diacetylchitobiosyl-L-asparagine (protein) (B1) + mannose  (Golgi apparatus)
   Genes: MAN1A1 or MAN1C1 or MAN1B1 or MAN1A2
   MetaNetX MNXR101647

71. mannosyl-oligosaccharide 1,2-alpha-mannosidase ((alpha-D-mannosyl)6-beta-D-mannosyl-diacetylchitobiosyl-L-asparagine (protein) (B1)), EC 3.2.1.113
   (alpha-D-mannosyl)6-beta-D-mannosyl-diacetylchitobiosyl-L-asparagine (protein) (B1) + H2O => (alpha-D-mannosyl)5-beta-D-mannosyl-diacetylchitobiosyl-L-asparagine (protein) (B1) + mannose  (Golgi apparatus)
   Genes: MAN1A1 or MAN1C1 or MAN1B1 or MAN1A2
   MetaNetX MNXR101641

72. mannosyl-oligosaccharide 1,2-alpha-mannosidase ((alpha-D-mannosyl)7-beta-D-mannosyl-diacetylchitobiosyl-L-asparagine, isoform B (protein) to (alpha-D-mannosyl)6-beta-D-mannosyl-diacetylchitobiosyl-L-asparagine (protein) (B2)), EC 3.2.1.113
   (alpha-D-mannosyl)7-beta-D-mannosyl-diacetylchitobiosyl-L-asparagine, isoform B (protein) + H2O => (alpha-D-mannosyl)6-beta-D-mannosyl-diacetylchitobiosyl-L-asparagine (protein) (B2) + mannose  (Golgi apparatus)
   Genes: MAN1A1 or MAN1C1 or MAN1B1 or MAN1A2
   MetaNetX MNXR101648

73. alpha-L-fucosidase (PA6), EC 3.2.1.51
   H2O + PA6 => 6-deoxy-L-galactose + de-Fuc form of PA6  (extracellular)
   Genes: FUCA2 or FUCA1
   MetaNetX MNXR99684

74. alpha-L-fucosidase (PA6), EC 3.2.1.51
   H2O + PA6 => 6-deoxy-L-galactose + de-Fuc form of PA6  (lysosome)
   Genes: FUCA2 or FUCA1
   MetaNetX MNXR99684

75. aspartylglucosaminidase (de-Fuc form of PA6), EC 3.5.1.26
   de-Fuc form of PA6 + H2O => [protein]-L-asparagine + de-Fuc form of PA6 (wo peptide linkage)  (lysosome)
   Genes: AGA
   MetaNetX MNXR100045

76. endo-beta-N-acetylglucosaminidase (de-Fuc form of PA6 (wo peptide linkage)), EC 3.2.1.96
   de-Fuc form of PA6 (wo peptide linkage) + H2O => de-Fuc, GlcNAc removed PA6 (wo peptide linkage) + N-acetylglucosamine  (lysosome)
   Genes: ENGASE
   MetaNetX MNXR97919

77. carboxypeptidase C (de-Fuc, GlcNAc removed PA6 (wo peptide linkage)), EC 3.4.16.5, 3.2.1.18, 3.2.1.23
   de-Fuc, GlcNAc removed PA6 (wo peptide linkage) + 2 H2O => l2n2m2mn + 2 N-acetylneuraminate  (lysosome)
   Genes: CTSA or NEU2 or NEU3 or GLB1 or NEU4 or NEU1
   MetaNetX MNXR104385

78. N-acetylgalactosamine-6-sulfatase (l2n2m2mn), EC 3.1.6.4, 3.2.1.18, 3.2.1.23, 3.4.16.5
   2 H2O + l2n2m2mn => 2 galactose + n2m2mn  (lysosome)
   Genes: CTSA and GALNS and GLB1 and NEU1
   MetaNetX MNXR99944

79. beta-N-acetylhexosaminidase (n2m2mn), EC 3.2.1.52
   2 H2O + n2m2mn => (alpha-D-mannosyl)2-beta-D-mannosyl-N-acetylglucosamine + 2 N-acetylglucosamine  (lysosome)
   Genes: HEXB or HEXD or HEXA
   MetaNetX MNXR95629

80. alpha-mannosidase ((alpha-D-mannosyl)2-beta-D-mannosyl-N-acetylglucosamine), EC 3.2.1.24
   (alpha-D-mannosyl)2-beta-D-mannosyl-N-acetylglucosamine + 2 H2O => beta-1,4-mannose-N-acetylglucosamine + 2 mannose  (lysosome)
   Genes: MAN2B2 or MAN2B1 or MAN2C1
   MetaNetX MNXR96148

81. mannosidase beta (beta-1,4-mannose-N-acetylglucosamine), EC 3.2.1.25
   beta-1,4-mannose-N-acetylglucosamine + H2O => mannose + N-acetylglucosamine  (lysosome)
   Genes: MANBA
   MetaNetX MNXR96372

82. aspartylglucosaminidase (n2m2nmasn), EC 3.5.1.26
   H2O + n2m2nmasn => [protein]-L-asparagine + n2m2nm  (lysosome)
   Genes: AGA
   MetaNetX MNXR100043

83. endo-beta-N-acetylglucosaminidase (n2m2nm), EC 3.2.1.96
   H2O + n2m2nm => n2m2nmn + N-acetylglucosamine  (lysosome)
   Genes: ENGASE
   MetaNetX MNXR97920

84. beta-N-acetylhexosaminidase (n2m2nmn), EC 3.2.1.52
   3 H2O + n2m2nmn => (alpha-D-mannosyl)2-beta-D-mannosyl-N-acetylglucosamine + 3 N-acetylglucosamine  (lysosome)
   Genes: HEXB or HEXD
   MetaNetX MNXR95627

85. Alpha-Mannosidase, EC 3.2.1.24
   (alpha-D-mannosyl)2-beta-D-mannosyl-N-acetylglucosamine + 2 H2O => beta-1,4-mannose-N-acetylglucosamine + 2 mannose  (cytosol)
   Genes: MAN2C1
   MetaNetX MNXR96148

86. Endo-Beta-N-Acetylglucosaminidase, EC 3.2.1.96
   de-Fuc form of PA6 (wo peptide linkage) + H2O => de-Fuc, GlcNAc removed PA6 (wo peptide linkage) + N-acetylglucosamine  (cytosol)
   Genes: ENGASE
   Evidence: PMID 12114544
   MetaNetX MNXR97919

87. Sialidase, EC 3.2.1.18
   de-Fuc, GlcNAc removed PA6 (wo peptide linkage) + 2 H2O => l2n2m2mn + 2 N-acetylneuraminate  (cytosol)
   Genes: NEU2 or NEU4
   Evidence: PMID 10191093
   MetaNetX MNXR104385

88. Endo-Beta-N-Acetylglucosaminidase, EC 3.2.1.96
   H2O + n2m2nm => n2m2nmn + N-acetylglucosamine  (cytosol)
   Genes: ENGASE
   Evidence: PMID 12114544
   MetaNetX MNXR97920

89. Endomannosidase (Glc1Man-Producing), Golgi Apparatus
   (alpha-D-Glucosyl)-(alpha-D-mannosyl)8-beta-D-mannosyl-diacetylchitobiosyl-L-asparagine (protein) + H2O => (alpha-D-mannosyl)7-beta-D-mannosyl-diacetylchitobiosyl-L-asparagine, isoform A (protein) + Glucose-1,3-Mannose Oligosaccharide  (Golgi apparatus)
   Evidence: PMID 11007802, 12770767
   MetaNetX MNXR97926

90. Endomannosidase (Glc2Man-Producing), Golgi Apparatus, EC 3.2.1.96
   (alpha-D-Glucosyl)2-(alpha-D-mannosyl)8-beta-D-mannosyl-diacetylchitobiosyl-L-asparagine (protein) + H2O => (alpha-D-mannosyl)7-beta-D-mannosyl-diacetylchitobiosyl-L-asparagine, isoform A (protein) + (2)[Glucose-1,3]-Mannose Oligosaccharide  (Golgi apparatus)
   Evidence: PMID 11007802, 12770767
   MetaNetX MNXR97927

91. Endomannosidase (Glc3Man-Producing), Golgi Apparatus, EC 3.2.1.96
   (alpha-D-Glucosyl)3-(alpha-D-mannosyl)8-beta-D-mannosyl-diacetylchitobiosyl-L-asparagine (protein) + H2O => (alpha-D-mannosyl)7-beta-D-mannosyl-diacetylchitobiosyl-L-asparagine, isoform A (protein) + Glucose-1,2-(2)[Glucose-1,3]-Mannose Oligosaccharide  (Golgi apparatus)
   Evidence: PMID 11007802, 12770767
   MetaNetX MNXR97928

92. Endomannosidase (M6Masnc-Producing), Golgi Apparatus, EC 3.2.1.96
   glucosyl-(alpha-D-mannosyl)7-beta-D-mannosyl-diacetylchitobiosyl-L-asparagine, isoform C (protein) + H2O => (alpha-D-mannosyl)6-beta-D-mannosyl-diacetylchitobiosyl-L-asparagine (protein) (C) + Glucose-1,3-Mannose Oligosaccharide  (Golgi apparatus)
   Evidence: PMID 11007802
   MetaNetX MNXR97929

93. Endomannosidase (M6Masnb2-Producing), Golgi Apparatus, EC 3.2.1.96
   glucosyl-(alpha-D-mannosyl)7-beta-D-mannosyl-diacetylchitobiosyl-L-asparagine, isoform B (protein) + H2O => (alpha-D-mannosyl)6-beta-D-mannosyl-diacetylchitobiosyl-L-asparagine (protein) (B2) + Glucose-1,3-Mannose Oligosaccharide  (Golgi apparatus)
   MetaNetX MNXR97930

94. Endomannosidase (M5Masnb1-Producing), Golgi Apparatus, EC 3.2.1.96
   glucosyl-(alpha-D-mannosyl)6-beta-D-mannosyl-diacetylchitobiosyl-L-asparagine (protein) + H2O => (alpha-D-mannosyl)5-beta-D-mannosyl-diacetylchitobiosyl-L-asparagine (protein) (B1) + Glucose-1,3-Mannose Oligosaccharide  (Golgi apparatus)
   MetaNetX MNXR97931

95. farnesyl-PP to trans,trans,cis-geranyl-geranyl-pp conversion, EC 6.3.2.17
   farnesyl-PP + isopentenyl-pPP => PPi + trans,trans,cis-geranyl-geranyl-pp  (cytosol)
   MetaNetX MNXR198629